RPS6KA4 (ribosomal protein S6 kinase A4)
Homo sapiens, PhosphoSitePlus regulatory sites

Protein type: EC 2.7.11.1; KINASE; Kinase, protein; Protein kinase, AGC; Protein kinase, Ser/Thr (non-receptor)
UniProt: O75676

Modified sites with a known effect (7):
- S196 phosphorylation: EEKERTFsFCGTIEY | domain Pkinase | function: enzymatic activity, induced | PMID 10806207; 17429437
- S324 phosphorylation: PFRPQIRsELDVGNF | domain Pkinase_C | function: phosphorylation; enzymatic activity, induced | note: stimulates phosphorylation of S196 | PMID 19933278
- S343 phosphorylation: TRLEPVYsPPGSPPP | domain Pkinase_C | function: enzymatic activity, induced | PMID 10806207
- S347 phosphorylation: PVYSPPGsPPPGDPR | domain Pkinase_C | function: enzymatic activity, induced | PMID 10806207
- S360 phosphorylation: PRIFQGYsFVAPSIL | domain Pkinase_C | function: enzymatic activity, induced | PMID 10806207
- T568 phosphorylation: SPGVPMQtPCFTLQY | domain Pkinase | function: enzymatic activity, induced | PMID 10806207
- T687 phosphorylation: RSSPPLRtPDVLESS | function: enzymatic activity, induced | PMID 11035004
